A drug

Properties
  Formula: C6H6N2O
  Exact mass: 122.0480
  Mol weight: 122.12

Efficacy
  Supplement (nicotinic acid)

Name of this drug: Niacinamide (USP)
KEGG drug D00036
Also called: Nicotinamide (JP19/INN)

Classification
  Anatomical Therapeutic Chemical (ATC) classification > A ALIMENTARY TRACT AND METABOLISM > A11 VITAMINS > A11H OTHER PLAIN VITAMIN PREPARATIONS > A11HA Other plain vitamin preparations > A11HA01 Nicotinamide
  Therapeutic category of drugs in Japan > 3  Agents affecting metabolism > 31  Vitamins > 313  Vitamin B preparations > 3132  Nicotinic acids
  Classification of Japanese OTC drugs > Agents for otolaryngologic use > 72 Other agents for otolaryngologic use
  Risk category of Japanese OTC drugs > Third-class OTC drugs > Inorganic and organic chemicals > Nicotinamide
  Drugs listed in the Japanese Pharmacopoeia > Chemicals

Comment
  Same as: C00153
  Therapeutic category: 3132
  ATC code: A11HA01
  Chemical structure group: DG00127
  Product (DG00127): D00036<JP>
  Product (mixture): D04252<JP> D07851<JP> D08830<JP>

Cross-references
  CAS: 98-92-0
  PubChem: 7847104
  ChEBI: 17154
  PDB-CCD: NCA[PDBj]
  LigandBox: D00036
  J-GLOBAL: J3.988H
